Ortholog: Straboviridae putative endonuclease SegE
KEGG ortholog K27680
Symbol: segE
EC: 3.1.-.-

[Functional classification]
* KEGG Orthology (KO) > Brite Hierarchies > Viral protein families > Viral proteins
* Viral proteins > dsDNA viruses (phages) > Escherichia phage

[References]
* Miller ES et al. Bacteriophage T4 genome. Microbiol Mol Biol Rev 67:86-156, table of contents (2003) doi:10.1128/mmbr.67.1.86-156.2003
* Sharma M et al. Identification of a family of bacteriophage T4 genes encoding proteins similar to those present in group I introns of fungi and phage. Proc Natl Acad Sci U S A 89:6658-62 (1992) PMID:1631169
